# lactose,host glycan degradation locus of Bacteroides thetaiotaomicron (PUL0358)

Experimentally studied polysaccharide utilization locus (dbCAN-PUL).
Substrate: lactose,host glycan
Direction: degradation
Organism: Bacteroides thetaiotaomicron
Genome: AE015928.1, 4732770-4741173
Loci: BT_3654-BT_3657
Evidence: microarray
PMID: 16968696
CAZyme families: CBM32|GH35,GH43_19|GH43,GH43_9|GH43_19|GH43,GH51
Paper: Functional genomic and metabolic studies of the adaptations of a prominent adult human gut symbiont, Bacteroides thetaiotaomicron, to the suckling period. 16968696, J Biol Chem. 2006 Nov 24;281(47):36269-79. doi: 10.1074/jbc.M606509200. Epub 2006 Sep 12.

The adult human gut microbiota is dominated by two divisions of Bacteria, the Bacteroidetes and the Firmicutes. Assembly of this community begins at birth through processes that remain largely undefined. In this report, we examine the adaptations of Bacteroides thetaiotaomicron, a prominent member of the adult distal intestinal microbiota, during the suckling and weaning periods. Germ-free NMRI mice were colonized at birth from their gnotobiotic mothers, who harbored this anaerobic Gram-negative saccharolytic bacterium. B. thetaiotaomicron was then harvested from the ceca of these hosts during the suckling period (postnatal day 17) and after weaning (postnatal day 30). Whole genome transcriptional profiles were obtained at these two time points using custom B. thetaiotaomicron GeneChips. Transcriptome-based in silico reconstructions of bacterial metabolism and gas chromatography-mass spectrometry and biochemical assays of carbohydrate utilization in vivo indicated that in the suckling gut B. thetaiotaomicron prefers host-derived polysaccharides, as well as mono- and oligosaccharides present in mother's milk. After weaning, B. thetaiotaomicron expands its metabolism to exploit abundant, plant-derived dietary polysaccharides. The bacterium's responses to postnatal alterations in its nutrient landscape involve expression of gene clusters encoding environmental sensors, outer membrane proteins involved in binding and import of glycans, and glycoside hydrolases. These expression changes are interpreted in light of a phylogenetic analysis that revealed unique expansions of related polysaccharide utilization loci in three human alimentary tract-associated Bacteroidetes, expansions that likely reflect the evolutionary adaptations of these species to different nutrient niches.

Genes in order:

BT_3654, 1-2337 (+): CAZyme, CBM32 + GH35
BT_3655, 2408-3379 (+): CAZyme, GH43_19 + GH43
BT_3656, 3421-5856 (+): CAZyme, GH43_9 + GH43_19 + GH43
BT_3657, 5927-8404 (+): CAZyme, GH51